# compound 23h [PMID: 17929793]
Type: synthetic organic

Targets:
1. mGlu1 receptor [Grm1] (allosteric modulator, negative; pKi 8.8; rat; PMID 17929793)
2. mGlu1 receptor [GRM1] (allosteric modulator, negative; pIC50 8.7; human; PMID 17929793)